enviPath rule Hydroquinolin-4-one derivative > Quinolin-3,4-diol derivative: [#1,#6:12]-[c:8]1[c:9]([H])[c:10](=[O:11])[c:1]2[c:2]([H])[c:3]([H])[c:4]([H])[c:5]([H])[c:6]2[n:7]1>>[#8]([H])-[c:9]1[c:8](-[#1,#6:12])[n:7][c:6]2[c:5]([H])[c:4]([H])[c:3]([H])[c:2]([H])[c:1]2[c:10]1=[O:11]

[#1,#6:12]-[c:8]1[c:9]([H])[c:10](=[O:11])[c:1]2[c:2]([H])[c:3]([H])[c:4]([H])[c:5]([H])[c:6]2[n:7]1
[#8]([H])-[c:9]1[c:8](-[#1,#6:12])[n:7][c:6]2[c:5]([H])[c:4]([H])[c:3]([H])[c:2]([H])[c:1]2[c:10]1=[O:11]